A biosynthetic gene cluster
Organism: Pseudomonas sp. QDA (NCBI taxon 211594)
Biosynthetic class: saccharide
Locus: AY279078.1
Annotation: completeness unknown, quality questionable, entry retired (Low quality entry).

References: PMID 29867824

This cluster makes alginate (MIBiG BGC0000726).

Compounds
- alginate: C14H20O13-2, 396.0915 Da; SMILES COC1C(C(C(OC1C(=O)[O-])OC2C(C(C(OC2C(=O)[O-])OC)O)O)O)O; database ids pubchem:25202446